Ortholog: mitochondrial intermembrane space import and assembly protein 40
KEGG ortholog K17782
Symbol: MIA40, CHCHD4

[Functional classification]
* KEGG Orthology (KO) > Brite Hierarchies > Protein families: genetic information processing > Mitochondrial biogenesis
* KEGG Orthology (KO) > Brite Hierarchies > Protein families: signaling and cellular processes > Transporters
* Mitochondrial biogenesis > Mitochondrial protein import machinery > Inter membrane space > Mitochondrial intermembrane space assembly (MIA) complex
* Transporters > Other transporters > Primary active transporters

[Genes in model organisms]
* Homo sapiens (human): CHCHD4
* Mus musculus (house mouse): Chchd4
* Drosophila melanogaster (fruit fly): CG7950
* Caenorhabditis elegans (nematode): F11C1.1, F42H10.2, ZK616.3
* Saccharomyces cerevisiae (budding yeast): MIA40
* Arabidopsis thaliana (thale cress): MIA40
* Rattus norvegicus (rat): 120094797, Chchd4
* Danio rerio (zebrafish): chchd4a, chchd4b
* Schizosaccharomyces pombe (fission yeast): mia40
* Oryza sativa japonica (Japanese rice): MIA40

[Cross-references]
* TC: 3.A.8.1

[References]
* Hofmann S et al. Functional and mutational characterization of human MIA40 acting during import into the mitochondrial intermembrane space. J Mol Biol 353:517-28 (2005) doi:10.1016/j.jmb.2005.08.064
* Sztolsztener ME et al. Disulfide bond formation: sulfhydryl oxidase ALR controls mitochondrial biogenesis of human MIA40. Traffic 14:309-20 (2013) doi:10.1111/tra.12030
